CHN1: pathway-derived functional interactions
Reactome functional interaction network. Organism: Homo sapiens.

- CHN1 acts on [activation, catalysis] RAC1.
- CHN1 acts on [activation] CLTA, CLTB, COPA, HRAS, KDELR2, KDELR3, RHOA.